Kinetic measurements of one enzymatic reaction
Escherichia coli: penicillin amidase (EC 3.5.1.11), pac (P06875). Source: The role of hydrophobic active-site residues in substrate specificity and acyl transfer activity of penicillin acylase (PMID 11985586).
  - forward direction; recombinant; pH 7, 30 °C; Km(D-4-Hydroxyphenylglycine methyl ester) 0.0125 M, kcat/Km(D-4-Hydroxyphenylglycine methyl ester) 1300 M^-1 s^-1, kcat 16.2 s^-1
  - forward direction

Reaction: H2O + D-4-Hydroxyphenylglycine methyl ester <-> Methanol + D-4-Hydroxyphenylglycine (SABIO-RK)